Regulation of chondrocyte development enabled by atg13 Drer
Organism: Danio rerio
Type: Gene Ontology causal activity model
Gene products: atg13

Activities:
1. activity of atg13 [PMID 34708458]
   is causally upstream of or within regulation of chondrocyte development [PMID 34708458]

2. activity of atg13 [PMID 34708458]
   is causally upstream of or within positive regulation of chondrocyte proliferation [PMID 34708458]

3. activity of atg13 [PMID 34708458]
   is causally upstream of or within regulation of autophagy [PMID 34708458]
Other statements:
- atg13
- molecular_function
- regulation of chondrocyte development